Regulated entity: UBQLN4
Type: protein
Organism: Homo sapiens
Identifier: Q9NRR5
Protein name: Ubiquilin-4

Curated causal relations that act on it:
1. ATM (Serine-protein kinase ATM) up-regulates the activity of UBQLN4 by phosphorylation at Ser318 (GNSDSSSsQPLRTEN).
  Evidence (PMID 30612738; Homo sapiens, U2-OS cell): These results suggest that UBQLN4 phosphorylation on S318 is functionally important for its role in the DSB response.>Particularly HRR is dependent on ATM activity (Dietlein et al., 2014). Here, we showed that UBQLN4 is an ATM substrate and that DSB sealing is markedly impaired in UBQLN4-depleted cells. HRR depends on a 5′-3′ DSB end resection, which is initiated by the MRE11 nuclease